The Major Facilitator Superfamily (MFS) (TC 2.A.1) (part 4 of 15)

Transporter Classification Database family. Class 2: Electrochemical Potential-driven Transporters; subclass 2.A: Porters (uniporters, symporters, antiporters). Superfamily: Major Facilitator (MFS) Superfamily. 1028 transport systems.

2.A.1.2.24  The multidrug resistance efflux pump, CgMDR (exports fluoroquinolones and chloramphenicol) (Vardy et al., 2005)
Example: CgMDR of Corynebacterium glutamicum (NP_600365) [Bacteria]
Substrates: chloramphenicol, fluoroquinolone antibiotic
Protein: Q8NRB5 - Cgl1137 - Corynebacterium glutamicum - 12 TMS - Cell inner membrane / Multi-pass membrane protein
PMIDs: 12948626
Pfam: PF07690, PF00083

2.A.1.2.25  The purine base/nucleoside (nucleosides: inosine, adenosine and guanosine; bases: hypoxanthine, adenine, guanine, 2-fluoroadenine) efflux pump, YdhL (PbuE) (Johansen et al., 2003; Nygaard and Saxild, 2005; Zakataeva et al., 2007; Sheremet et al. 2011).
Example: PbuE of Bacillus subtilis (O05504) [Bacteria]
Substrates: fludarabine phosphate, adenine, adenosine, guanine, guanosine, inosine, hypoxanthine
Protein: pbuE (Q797E3) - Purine efflux pump PbuE - Bacillus subtilis (strain 168) - 12 TMS - Cell membrane / Multi-pass membrane protein
PMIDs: 9202461, 9384377, 12923093, 14718920, 15629952, 17935948
Pfam: PF07690

2.A.1.2.26  The purine ribonucleoside (inosine, adenosine, guanosine, 6-mercaptopurine ribonucleoside) efflux pump (H+ antiporter), NepI (YicM) (Gronskiy et al., 2005; Sheremet et al. 2011)
Example: NepI of E. coli (P0ADL1) [Bacteria]
Substrates: 7H-purine, purine ribonucleoside
Protein: nepI (P0ADL1) - Purine ribonucleoside efflux pump NepI - Escherichia coli (strain K12) - 12 TMS - Cell inner membrane / Multi-pass membrane protein
PMIDs: 7686882, 9278503, 16738553, 16428402, 15919996, 16040204
Pfam: PF07690

2.A.1.2.27  The alcaligin siderophore exporter, AlcS (Brickman and Armstrong, 2005)
Example: AlcS of Bordetella pertussis (CAE42734) [Bacteria]
Substrates: alcaligin
Protein: bcr (Q7VW14) - utative drug resistance translocase - Bordetella pertussis - 12 TMS - Cell outer membrane / Multi-pass membrane protein
PMIDs: 12910271
Pfam: PF07690

2.A.1.2.28  The vesicular acetylcholine transporter, VAChT (pumps acetylcholine into synaptic vesicles). The acetyl choline and vesamicol binding sites have been identified (Ojeda et al. 2004) and are near the luminal end of the transport pathway (Khare et al. 2010). The SLC18 family has been reviewed (Lawal and Krantz 2018). VAChT in the brain is an important presynaptic cholinergic biomarker (Hu et al. 2023). A novel insecticide cybenzoxasulfyl potently binds to vesicular acetylcholine transporter and disrupts the storage and release of acetylcholine in insects (Yasunaga et al. 2025).
Example: SLC18A3 of Homo sapiens [Animals]
Substrates: acetylcholine, acetylcholine
Protein: SLC18A3 (Q16572) - Vesicular acetylcholine transporter - Homo sapiens (Human) - 12 TMS - Membrane / Multi-pass membrane protein
OMIM: 600336
PMIDs: 8071310, 14702039, 15489334, 15164054
Pfam: PF07690

2.A.1.2.29  The vesicular monoamine transporter, VMAT2 (pumps dopamine, norepinephrine, serotonin and histamine into synaptic vesicles) (Cliburn et al. 2016). VMAT2 physically and functionally interacts with the enzymes responsible for dopamine synthesis (Cartier et al., 2010). Molecular hinge points mediating alternating access have been identified (Yaffe et al. 2013). The substituted amphetamine, 3,4-methylenedioxy-methamphetamine (MDMA, ecstasy), is a widely used drug of abuse that induces non-exocytotic release of serotonin, dopamine, and norepinephrine through their cognate transporters as well as blocking the reuptake of neurotransmitter by the same transporters (Sealover et al. 2016). The slc18a2 gene is expressed at high levels in neuroepithelial cells (Pan et al. 2022). Synaptic vesicle proteins are selectively delivered to axons in mammalian neurons (Watson et al. 2023). VMAT2 may play a role in Parkinson's disease (Zhou et al. 2023). Dopaminergic cell protection and alleviation of neuropsychiatric disease symptoms are aleviated by VMAT2 expression (Lee et al. 2023). Deutetrabenazine and valbenazine are VMAT2 inhibitors for tardive dyskinesia (Golsorkhi et al. 2024). Drug inhibition and substrate transport mechanisms of human VMAT2 have been characterized (Wei et al. 2025). Depression affects about 5% of the population, and there are two groups of antidepressants that are the first-line treatment for depressive disorder: selective serotonin reuptake inhibitors and serotonin-norepinephrine reuptake inhibitors. A method for prediction of inhibitors has been developed (Łapińska et al. 2025).
Example: VMAT2 (SLC18A2) of Homo sapiens [Animals]
Substrates: serotonin, (R)-noradrenaline, dopamine, histamine, monoamine molecular messenger
Protein: SLC18A2 (Q05940) - Synaptic vesicular amine transporter - Homo sapiens (Human) - 11 TMS - Cytoplasmic vesicle membrane / Multi-pass membrane protein
OMIM: 193001
PMIDs: 8095030, 8245983, 7905859, 8373557, 11443533, 14702039, 15164054, 15489334, 12009896, 18088087, 19690332
Pfam: PF07690

2.A.1.2.30  The hippocampus abundant transcript-like 1 protein, HIATL1 or MFSD14B, of 506 aas and 12 TMSs (putative drug exporter) is a SLC18 family member. There is a correlation between a risk for colorectal cancer, alcohol consumption and variants in the 9q22.32/HIATL1 gene (Gong et al. 2016). MFSD14A (HIAT1) and MFSD14B (HIATL1) are in the mouse central nervous system throughout the adult brain (Lekholm et al. 2017). Expression of SLC22A18 regulates oxaliplatin resistance (Kim et al. 2022), and in cases of oxaliplatin resistance due to low SLC22A18 expression, resistance can be overcome by treatment with an ERK inhibitor (Kim et al. 2022). Two ammonia transporters, HIAT1alpha and HIAT1beta, in the American Horseshoe Crab, Limulus polyphemus, have been identified and characterized (Sachs et al. 2022). This gene is associated with milk production in buffalo and sheep breeds, as well as growth of chickens and goats, and drastically affect sperm formation (Luo et al. 2023). The functional InDel polymorphism (rs1089950828) reflects growth traits in domestic sheep populations (Luo et al. 2023).
Example: HIATL1 of Homo sapiens (NP_115947) [Animals]
Substrates: drug
Protein: SLC71A2 (Q5SR56) - Solute carrier family 71 member 2 - Homo sapiens (Human) - 12 TMS - Membrane / Multi-pass membrane protein
PMIDs: 15164053, 15489334, 14702039
Pfam: PF07690

2.A.1.2.31  The multidrug transporter, QDR2, required for resistance to quinidine, barban, cisplatin, and bleomycin; may play a role in potassium uptake.
Example: QDR2 of Saccharomyces cerevisiae (P40474) [Bacteria]
Substrates: potassium(1+), bleomycin A2, quinidine, cisplatin
Protein: QDR2 (P40474) - Quinidine resistance protein 2 - Saccharomyces cerevisiae (strain ATCC 204508 / S288c) (Baker's yeast) - 12 TMS - Cell membrane / Multi-pass membrane protein
PMIDs: 9169870, 17322287, 15215105, 16847258, 17189489, 17563356, 18407956
Pfam: PF07690

2.A.1.2.32  The chloramphenicol resistance protein, ChlR
Example: ChlR of Streptomyces lividans (P31141) [Bacteria]
Substrates: chloramphenicol, chloramphenicol
Protein: cmlR (P31141) - Chloramphenicol resistance protein - Streptomyces lividans - 12 TMS - Cell membrane / Multi-pass membrane protein
PMIDs: 1779766
Pfam: PF07690

2.A.1.2.33  The Hol1 MFS transporter (Mutation allows the uptake of histidinol and other cations (Wright et al., 1996). The N-terminal 200 residues show 22% identity with 2.A.1.2.1 and 2.A.1.2.16).
Example: Hol1 of Saccharomyces cerevisiae (P53389) [Yeast]
Protein: HOL1 (P53389) - Protein HOL1 - Saccharomyces cerevisiae (strain ATCC 204508 / S288c) (Baker's yeast) - 11 TMS - Membrane / Multi-pass membrane protein
PMIDs: 8955402, 9169873, 16847258
Pfam: PF07690

2.A.1.2.34  The MDR efflux pump, PmrA (exports fluoroquinolone and other compounds) and other components including the antimicrobial peptide, colistin (Martinez-Garriga et al. 2007; Pamp et al., 2008). o-Cymen-5-ol nanoemulsion reverses colistin resistance in multidrug-resistant Klebsiella pneumoniae infections, and probably in other bacteria (Sheng et al. 2024). Glabridin restores the sensitivity of colistin against mcr-1-positive Escherichia coli by a polypharmacology mechanism (Qu et al. 2025).
Example: PmrA of Streptococcus pneumoniae (P0A4K4) [Bacteria]
Substrates: colistin, fluoroquinolone antibiotic
Protein: pmrA (P0A4K4) - Multi-drug resistance efflux pump PmrA - Streptococcus pneumoniae serotype 4 (strain ATCC BAA-334 / TIGR4) - 12 TMS - Cell membrane / Multi-pass membrane protein
PMIDs: 9869592, 11463916
Pfam: PF07690, PF00083

2.A.1.2.35  The caffeine resistance protein 5 (Caf5) (Benko et al., 2004)
Example: Caf5 of Schizosaccharomyces pombe (O94528) [Bacteria]
Substrates: caffeine, caffeine
Protein: caf5 (O94528) - MFS-type multidrug transporter caf5 - Schizosaccharomyces pombe (strain 972 / ATCC 24843) (Fission yeast) - 12 TMS - Membrane / Multi-pass membrane protein
PMIDs: 14758541, 11859360
Pfam: PF07690

2.A.1.2.36  The multidrug resistance protein Aqr1 (YNL065w) (exports short chain monocarboxylates but not more hydrophobic acids such as octonate and quinidine. Also exports ketoconazole and crystal violet (Tenreiro et al., 2002)).
Example: Aqr1 of Saccharomyces cerevisiae (P53943) [Yeast]
Substrates: crystal violet, ketoconazole
Protein: AQR1 (P53943) - Probable transporter AQR1 - Saccharomyces cerevisiae (strain ATCC 204508 / S288c) (Baker's yeast) - 11 TMS - Membrane / Multi-pass membrane protein
PMIDs: 8533472, 8904343, 9169873, 17322287, 8701611, 11922628, 16847258
Pfam: PF07690

2.A.1.2.37  The legiobactin (siderophore) exporter (most similar to 2.A.1.2.9; 23% identity) (Allard et al., 2006)
Example: IbtB of Legionella pneumophila LbtA (Q45RG2) LbtB (Q5WX21) [Gram-negative bacterium]
Protein: Q5WX21 - LbtB - Legionella pneumophila (strain Lens) - 12 TMS - Host membrane / Multi-pass membrane protein
PMIDs: 15467720
Pfam: PF07690

2.A.1.2.38  Tetracycline-specific exporter, TetA39 (most like 2.A.1.2.4) (Thompson et al., 2007).
Example: TetA39 of Acinetobacter spp. (Q56RY7) [Bacteria]
Substrates: tetracycline, tetracycline
Protein: Q56RY7 - TetA (39) - Acinetobacter sp. LUH5605 GN=tetA(39) PE=4 SV=1 - 12 TMS - Vacuole membrane / Multi-pass membrane protein
PMIDs: 15761075
Pfam: PF07690

2.A.1.2.39  Tetracycline-specific exporter, TetA41 (most like 2.A.1.2.4) (Thompson et al., 2007).
Example: TetA41 of Serratia marcescens (Q5JAK9) [Bacteria]
Substrates: tetracycline
Protein: Q5JAK9 - TetA (41) - Serratia marcescens GN=tetA(41) PE=4 SV=1 - 12 TMS - Vacuole membrane / Multi-pass membrane protein
PMIDs: 17308196
Pfam: PF07690

2.A.1.2.40  The dityrosine exporter, Dtr1 (required for formation of the outer layer of the cell wall (Morishita and Engebrecht, 2008)).
Example: Dtr1 of Saccharomyces cerevisiae (P38125) [Yeast]
Substrates: tyrosyltyrosine, dityrosine
Protein: DTR1 (P38125) - Dityrosine transporter 1 - Saccharomyces cerevisiae (strain ATCC 204508 / S288c) (Baker's yeast) - 12 TMS - Membrane / Multi-pass membrane protein
PMIDs: 7813418, 16847258
Pfam: PF07690

2.A.1.2.41  The tetracycline resistance determinant, TetA42 from a deep terrestrial subsurface bacterium (Brown et al., 2008).
Example: TetA42 of Micrococcus sp. SMCC G8878 (B2YGG2) [Bacteria]
Substrates: tetracycline, tetracycline
Protein: B2YGG2 - Tetracycline resistance protein - Micrococcus sp. SMCC G887 - 12 TMS - Cytoplasm
PMIDs: 18809935
Pfam: PF07690

2.A.1.2.42  The multidrug efflux pump, EmrD-3 (exports ethidium, linezolid, tetraphenylphosphonium chloride, rifampin, erythromycin, minocycline, trimethoprim, chloramphenicol, and rhodamine) (Smith et al., 2009).
Example: EmrD-3 of Vibrio cholerae (Q9KMQ3) [Bacteria]
Substrates: rhodamine 6G, rifampicin, trimethoprim, linezolid, chloramphenicol, minocycline, ethidium, erythromycin A
Protein: Q9KMQ3 - Multidrug resistance protein D - Vibrio cholerae - 12 TMS - Cell membrane / Multi-pass membrane protein
PMIDs: 10952301
Pfam: PF07690

2.A.1.2.43  The multidrug efflux pump, Qdr3 (exports polyamines, quinidine, barban, cisplatin and bleomycin). The two halves of the protein each have an N-terminal. 150 residue hydrophilic region found in many fungi followed by a 200 residue, 6 TMS, transmembrane region. This suggests that an intragenic duplication event gave rise to 12 TMS proteins independently of most other MFS carriers, but this has not been demonstrated, possibly because of extensive sequence divergence of the second half.
Example: Qdr3 of Saccharomyces cerevisiae (P38227) [Fungi]
Substrates: polyamine macromolecule, bleomycin A2, quinidine, cisplatin
Protein: QDR3 (P38227) - Quinidine resistance protein 3 - Saccharomyces cerevisiae (strain ATCC 204508 / S288c) (Baker's yeast) - 12 TMS - Membrane / Multi-pass membrane protein
PMIDs: 7813418, 14562106, 16847258, 18407956
Pfam: PF07690

2.A.1.2.44  Diglucosyl-diacylglycerol exporter or flippase, LtaA (lipoteichoic acid protein A) (Gründling and Schneewind, 2007).
Example: LtaA of Staphylococcus aureus (Q2FZP8) [Firmicutes]
Substrates: 1,2-diacyl-3-O-(beta-D-Glc-(1->6)-beta-D-Glc)-sn-glycerol
Protein: ltaA (Q2FZP8) - Proton-coupled antiporter flippase LtaA - Staphylococcus aureus (strain NCTC 8325 / PS 47) - 12 TMS - Cell membrane / Multi-pass membrane protein
Structures: 6S7V
PMIDs: 17209021
Pfam: PF07690

2.A.1.2.45  The fructose-specific uniporter, Ffz1 (69% identical to Ffz2 (2.A.1.2.46) and 66% identical to (2.A.1.2.23) (Leandro et al., 2011).
Example: Ffz1 of Zygosaccharomyces rouxii (C5E4Z7) [Yeast]
Substrates: fructose, fructose
Protein: C5E4Z7 - ZYRO0E10054p - Zygosaccharomyces rouxii (strain ATCC 2623 / CBS 732 / NBRC 1130 / NCYC 568 / NRRL Y-229) - 12 TMS
PMIDs: 19525356
Pfam: PF07690

2.A.1.2.46  The fructose/glucose uniporter, Ffz2 (64% identical to 2.A.1.2.23). Both sugars are transported with similar affinities and efficiencies (Leandro et al., 2011).
Example: Ffz2 of Zygosaccharomyces rouxii (C5DX43) [Yeast]
Substrates: glucose, fructose
Protein: C5DX43 - ZYRO0F02090p - Zygosaccharomyces rouxii (strain ATCC 2623 / CBS 732 / NBRC 1130 / NCYC 568 / NRRL Y-229) - 12 TMS
PMIDs: 19525356
Pfam: PF07690

2.A.1.2.47  The multidrug resistance efflux pump, HsMDR (YfmO2). Exports drugs such as fluoroquinolones and chloramphenicol (Vardy et al., 2005).
Example: HsMDR of Halobacterium salinarum [Archaea]
Substrates: chloramphenicol, fluoroquinolone antibiotic
Protein: Q9HS33 - YfmO2 - Halobacterium sp. - 11 TMS - Membrane / Multi-pass membrane protein
PMIDs: 11016950
Pfam: PF07690

2.A.1.2.48  tetracycline exporter
Example: tetR exporter of Aspergillus niger (A2QTF4) [Eukaryotes]
Substrates: tetracycline, tetracycline
Protein: A2QTF4 - Putative uncharacterized protein An09g01910 - Aspergillus niger (strain CBS 513.88 / FGSC A1513) - 9 TMS
PMIDs: 17259976
Pfam: PF07690

2.A.1.2.49  Putative tetracycline resistance protein
Example: Putative tet resistance pump of Pyrobaculum aerophilum (Q8ZUX8) [Archaea]
Substrates: tetracycline, tetracycline
Protein: PAE_RS08555 (Q8ZUX8) - Tetracycline resistance protein - Pyrobaculum aerophilum (strain ATCC 51768 / IM2 / DSM 7523 / JCM 9630 / NBRC 100827) - 12 TMS
PMIDs: 11792869
Pfam: PF07690

2.A.1.2.50  MFS porter
Example: MFS porter of Dictyostelium purpureum (F0ZU09) [Slime molds]
Protein: F0ZU09 - Putative uncharacterized protein - Dictyostelium purpureum (Slime mold) - 13 TMS
PMIDs: 21356102
Pfam: PF07690

2.A.1.2.51  Chloramphenicol resistance pump, CraA (43% identical to MdfA of E. coli) (Roca et al., 2009). It is a broad specificity transporter exporting chloramphenicol, thiamphenicol, florfenicol, ethidium, dequalinium, chlorhexidine, benzalkonium, mitomycin C and TPP+. Glu-38 is essential for activity (Foong et al. 2019).
Example: CraA of Acinetobacter baumannii (A3M9E9) [Bacteria]
Substrates: benzalkonium chloride, dequalinium, chloramphenicol, florfenicol, thiamphenicol, mitomycin C, ethidium, chlorhexidine
Protein: craA (D0CCT2) - Chloramphenicol resistance protein CraA - Acinetobacter baumannii (strain ATCC 19606 / DSM 30007 / JCM 6841 / CCUG 19606 / CIP 70.34 / NBRC 109757 / NCIMB 12457 / NCTC 12156 / 81) - 12 TMS - Cell inner membrane / Multi-pass membrane protein

2.A.1.2.52  Puromycin resistance MDR protein, MdtM (Soo et al., 2011). Also catalyzes bile salt:H+ antiport, and binds cholate and deoxycholate to the protein with micromolar affinity. Functions as an MDR pump (Nishino and Yamaguchi 2001). Acts synergistically with AcrAB-TolC (Paul et al. 2014). The ortholog has been characterized in Salmonella enterica serovar Typhi, and specific residues have been shown to be important for transport and stability (Shaheen et al. 2021).
Example: MdtM of E. coli (P39386) [Bacteria]
Substrates: bile acid, puromycin
Protein: mdtM (P39386) - Multidrug resistance protein MdtM - Escherichia coli (strain K12) - 12 TMS - Cell inner membrane / Multi-pass membrane protein
PMIDs: 7610040, 9278503, 16738553, 11566977, 15919996
Pfam: PF07690

2.A.1.2.53  MDR pump, SLC22A18 in lung cancer cells (Lei et al., 2012). It has 424 aas and 12 TMSs. Allelic loss in the absence of mutations in the polyspecific transporter gene BWR1A on 11p15.5 in hepatoblastoma has been shown (Albrecht et al. 2004).
Example: SLC22A18 of Homo sapiens [Animals]
Substrates: drug
Protein: SLC67A1 (Q96BI1) - Solute carrier family 67 member A1 - Homo sapiens (Human) - 12 TMS - Apical cell membrane / Multi-pass membrane protein
PMIDs: 9751628, 9802569, 9570947, 9499412, 9520460, 15489334, 9744804, 16314844
Pfam: PF07690

2.A.1.2.54  LigA-like protein
Example: LigA-like protein of Streptomyces coelicolor (Q9KYE9) [Bacteria]
Protein: Q9KYE9 - Putative integral membrane protein - Streptomyces coelicolor - 12 TMS
PMIDs: 12000953
Pfam: PF07690

2.A.1.2.55  Peptide exporter (Ala-Gln and Ala-branched chain amino and dipeptides) (Hayashi et al., 2010). May also export arabinose (but not xylose) and function as an MDR pump (Koita and Rao 2012).
Example: YdeE of E. coli (P31126) [Bacteria]
Substrates: peptide, dipeptide, arabinose, drug
Protein: ydeE (P31126) - Uncharacterized MFS-type transporter YdeE - Escherichia coli (strain K12) - 12 TMS - Cell membrane / Multi-pass membrane protein
PMIDs: 8383113, 9097039, 9278503, 16738553
Pfam: PF07690

2.A.1.2.56  NCL7 or MFSD8. Neuronal ceroid lipofuscinosis, NCL, a neuro-degenerative genetic disease, is caused by mutations in at least 8 different human genes, one of which, CLN7 (MFSD8), is associated with late infantile NCL. NCL7 is localized to lysosomes (Sharifi et al., 2010). Loss of this putative lysosomal transporter in the brain leads to lysosomal dysfunction, impaired constitutive autophagy and neurodegeneration late in the disease (Brandenstein et al. 2015). An in-frame deletion in the MFSD8 gene gave rise to neuronal ceroid lipofuscinosis type 7 (Hosseini Bereshneh and Garshasbi 2018). In D. discoideum, it interacts with cathepsin D (CtsD), as well as human orthologs of CLN3 (Cln3) and CLN5 (Cln5) (Huber et al. 2020). In humans the defect can also affect cardiac conducting cells and cardiomyocytes as well as basophilic degeneration of myocardium. (Iannaccone Farkašová et al. 2019). Moreover, loss of Mfsd8 alters the secretome during Dictyostelium aggregation (Huber et al. 2023). Expression levels of Mfsd6 and Mfsd10 were decreased with elevated or depleted energy consumption, while that of Mfsd8 remained unaffected (Bagchi et al. 2020).
Example: NCL7 of Homo sapiens (Q8NHS3) [Animals]
Protein: MFSD8 (Q8NHS3) - Major facilitator superfamily domain-containing protein 8 - Homo sapiens (Human) - 12 TMS - Lysosome membrane / Multi-pass membrane protein
PMIDs: 14702039, 15815621, 15489334, 17897319, 17564970, 19201763, 19177532, 18850119, 21990111
Pfam: PF07690

2.A.1.2.57  MFS-type polyamine transporter SLC18B1 or VPAT (Solute carrier family 18 member B1) of 456 aas and 12 TMSs. Polyamines synthesized in neurons and astrocytes are stored in secretory vesicles and released upon depolarization. Vesicular storage is mediated in an ATP-dependent, reserpine-sensitive process. SLC18B1 is the fourth member of the SLC18 transporter family, which includes vesicular monoamine transporters and a vesicular acetylcholine transporter. Proteoliposomes containing purified human SLC18B1 protein actively transport spermine and spermidine in exchange of H+. The SLC18B1 protein is predominantly expressed in the hippocampus and is associated with vesicles in astrocytes. SLC18B1 gene knockdown decreased both the amount of the SLC18B1 protein and the spermine/spermidine contents of astrocytes (Hiasa et al. 2014). Slc18b1 knock out mice have reduced polyamine content in the brain These mice have impaired short and long term memory in novel object recognition, radial arm maze and self-administration paradigms (Fredriksson et al. 2019). Moreover, Slc18b1 KO mice have altered expression of genes involved in Long Term Potentiation, plasticity, calcium signalling and synaptic functions, and expression of components of GABA and glutamate signalling are alterred. These mutants show partial resistance to diazepam, manifested as lowered reduction in locomotion after diazepam treatment. Possibly, removal of Slc18b1 leads to reduction of polyamine contents in neurons, resulting in reduced GABA signalling due to a long-term reduction in glutamatergic signalling (Fredriksson et al. 2019). Polyamine release and vesicular polyamine transporter, SLC18B1; VPAT,. expression in megakaryoblastic cells and plateletshas been documented (Uehara et al. 2024).
Example: C6orf192 of Homo sapiens [Animals]
Protein: SLC18B1 (Q6NT16) - MFS-type transporter SLC18B1 - Homo sapiens (Human) - 12 TMS - Membrane / Multi-pass membrane protein
PMIDs: 14702039, 14574404, 15489334
Pfam: PF07690

2.A.1.2.58  Protein ZINC INDUCED FACILITATOR 1
Example: ZIF1 of Arabidopsis thaliana [Plants]
Protein: ZIF1 (Q8RWN2) - Protein ZINC INDUCED FACILITATOR 1 - Arabidopsis thaliana (Mouse-ear cress) - 12 TMS - Vacuole membrane / Multi-pass membrane protein
PMIDs: 9679202, 9405937, 14593172, 16478044, 17277087
Pfam: PF07690

2.A.1.2.59  Uncharacterized MFS-type transporter C330.07c; YJ87
Example: YJ87 of Schizosaccharomyces pombe [Yeast]
Protein: SPCC330.07c (Q12519) - Uncharacterized MFS-type transporter C330.07c - Schizosaccharomyces pombe (strain 972 / ATCC 24843) (Fission yeast) - 12 TMS - Golgi apparatus
PMIDs: 7859562, 11859360, 16823372, 18257517
Pfam: PF07690

2.A.1.2.60  YajR of 454 aas and 12 TMSs. The 3-D structure in the outward-facing conformation is available at 3.15Å resolution, and the cytoplasmic C-terminal YAM domain has been solved to 1.07Å resolution. This 65 aa YAM domain is thought to control the conformational states of the protein (Jiang et al. 2013; Jiang et al. 2014).
Example: YajR of E. coli [Proteobacteria]
Protein: yajR (P77726) - Inner membrane transport protein YajR - Escherichia coli (strain K12) - 12 TMS - Cell inner membrane / Multi-pass membrane protein
Structures: 3wdo

2.A.1.2.61  SPX domain-containing membrane protein At1g63010, called Vacuolar Phosphate Transporter 1 (VPT1), It transports phosphate > sulphate > nitrate > chloride and malate. The vpt1 mutant plants were stunted and consistently retained less Pi than wild type plants, especially when grown in medium containing high levels of Pi. In seedlings, VPT1 was expressed primarily in younger tissues under normal conditions, but was strongly induced by high-Pi conditions in older tissues, suggesting that VPT1 functions in Pi storage in young tissues and in detoxification of high Pi in older tissues. As a result, disruption of VPT1 rendered plants hypersensitive to both low-Pi and high-Pi conditions, reducing the adaptability of plants to changing Pi availability (Liu et al. 2015).
Example: VPT1 or At1g63010 of Arabidopsis thaliana [Plants]
Protein: At1g63010 (Q2V4F9) - SPX domain-containing membrane protein At1g63010 - Arabidopsis thaliana (Mouse-ear cress) - 10 TMS - Vacuole membrane / Multi-pass membrane protein
PMIDs: 11130712, 14593172, 16618929
Pfam: PF07690, PF03105

2.A.1.2.62  Putative MDR pump, YdhC or PunC. It has been reporte to export arabinose but not xylose (Koita and Rao 2012). However, it also takes up adenosine, adenine, deoxyadenosine, and other purine nucleosides and nucleobases such as inosine and guanosine as sole nitrogen sources. It also takes up various sulfonamides such as sulfathiazole, sulfadiazine and sulfamethoxazole. Expression of the punC gene is reglulated by the positive transcription factor, PunR (YdhB) (Rodionova et al. 2021).
Example: PunC (YdhC) of Escherichia coli [Bacteria]
Substrates: sulfathiazole, sulfamethoxazole, sulfadiazine, sulfonamide, 7H-purine, adenine, adenosine, guanosine, inosine, nebularine, arabinose, drug
Protein: punC (P37597) - Purine nucleoside transporter - Escherichia coli (strain K12) - 12 TMS - Cell inner membrane / Multi-pass membrane protein
PMIDs: 9097039, 9278503, 16397293, 16738553, 15919996
Pfam: PF07690

2.A.1.2.63  Probable drug/proton antiporter YHK8
Example: YHK8 of Saccharomyces cerevisiae [Fungi]
Substrates: hydron, drug
Protein: YHK8 (P38776) - Probable drug/proton antiporter YHK8 - Saccharomyces cerevisiae (strain ATCC 204508 / S288c) (Baker's yeast) - 12 TMS - Membrane / Multi-pass membrane protein
PMIDs: 8091229, 12697649, 16630275, 16847258
Pfam: PF07690

2.A.1.2.64  Polyamine exporter 4 (Igarashi and Kashiwagi 2010).
Example: TPO4 of Saccharomyces cerevisiae [Fungi]
Substrates: polyamine macromolecule, polyamine
Protein: TPO4 (Q12256) - Polyamine transporter 4 - Saccharomyces cerevisiae (strain ATCC 204508 / S288c) (Baker's yeast) - 12 TMS - Cell membrane / Multi-pass membrane protein
PMIDs: 8896271, 9169874, 9593122, 11171066, 11875433, 12562762, 14562095, 14562106, 15066780, 16847258, 17330950, 17287358, 18407956
Pfam: PF07690

2.A.1.2.65  Inner membrane transport protein YdhP
Example: YdhP of Escherichia coli [Bacteria]
Protein: ydhP (P77389) - Inner membrane transport protein YdhP - Escherichia coli (strain K12) - 12 TMS - Cell inner membrane / Multi-pass membrane protein
PMIDs: 9097039, 9278503, 16738553, 15919996
Pfam: PF07690

2.A.1.2.66  Polyamine exporter 3 (Igarashi and Kashiwagi 2010).
Example: TPO3 of Saccharomyces cerevisiae [Fungi]
Substrates: polyamine
Protein: TPO3 (Q06451) - Polyamine transporter 3 - Saccharomyces cerevisiae (strain ATCC 204508 / S288c) (Baker's yeast) - 12 TMS - Cell membrane / Multi-pass membrane protein
PMIDs: 9169875, 17322287, 11171066, 11875433, 12562762, 14562095, 14562106, 15066780, 16847258, 17330950, 17563356, 18407956
Pfam: PF07690

2.A.1.2.67  Polyamine exporter 2 (Igarashi and Kashiwagi 2010).
Example: TPO2 of Saccharomyces cerevisiae [Fungi]
Substrates: polyamine macromolecule, polyamine
Protein: TPO2 (P53283) - Polyamine transporter 2 - Saccharomyces cerevisiae (strain ATCC 204508 / S288c) (Baker's yeast) - 11 TMS - Cell membrane / Multi-pass membrane protein
PMIDs: 9169869, 11171066, 11875433, 12562762, 14562095, 15066780, 16847258, 17563356, 18407956
Pfam: PF07690

2.A.1.2.68  Tetracycline resistance protein, class B (TetA(B)) (Metal-tetracycline/H+ antiporter). Mutants defective in either transport or tetracycline binding have been isolated (Wright and Tate 2015). Several amino acid substitutions (i.e., D190C, E192C and S201C) alter the specificity of the porter so that it prefers deoxycycline (3x) and minochcline (6x) over tetracycline (Sapunaric and Levy 2005).
Example: TetA of Escherichia coli [Proteobacteria]
Substrates: tetracycline
Protein: tetA (P02980) - Tetracycline resistance protein, class B - Escherichia coli - 12 TMS - Cell inner membrane / Multi-pass membrane protein
PMIDs: 6319234, 6298728, 1848846, 2168416, 8995300
Pfam: PF07690

2.A.1.2.69  Uncharacterized MFS-type transporter YttB
Example: YttB of Bacillus subtilis [Bacilli]
Protein: yttB (O34546) - Uncharacterized MFS-type transporter YttB - Bacillus subtilis (strain 168) - 12 TMS - Cell membrane / Multi-pass membrane protein
PMIDs: 9387221, 9384377
Pfam: PF07690

2.A.1.2.70  Multidrug resistance protein 1 (Multidrug-efflux transporter 1)
Example: Bmr of Bacillus subtilis [Bacilli]
Substrates: tetracycline, drug
Protein: bmr (P33449) - Multidrug resistance protein 1 - Bacillus subtilis (strain 168) - 12 TMS - Cell membrane / Multi-pass membrane protein
PMIDs: 1675788, 7961792, 8969508, 9384377, 19383706
Pfam: PF07690

2.A.1.2.71  Uncharacterized MFS-type transporter Rv2456c/MT2531
Example: Rv2456c of Mycobacterium tuberculosis [Bacteria]
Protein: MT2531 (O53183) - Uncharacterized MFS-type transporter MT2531 - Mycobacterium tuberculosis (strain CDC 1551 / Oshkosh) - 11 TMS - Cell membrane / Multi-pass membrane protein
PMIDs: 9634230, 12218036
Pfam: PF07690

2.A.1.2.72  Major facilitator superfamily domain-containing protein 9
Example: Mfsd9 of Mus musculus [Animals]
Protein: Slc67a2 (Q8C0T7) - Solute carrier family 67 member A2 - Mus musculus (Mouse) - 11 TMS - Membrane / Multi-pass membrane protein
PMIDs: 16141072, 15489334
Pfam: PF07690

2.A.1.2.73  Major facilitator superfamily domain-containing protein 10, MFSD10, a member of the SLC18 family. It is a tetracycline exporter-like protein. This protein is found in the inner nuclear membrane (Cheng et al. 2019) and is a disease protein in humans (Bagchi et al. 2020). Its gene shows increased expression with increased energy consumption (Bagchi et al. 2020). It may confers cellular resistance to apoptosis induced by the non-steroidal anti-inflammatory drugs, indomethacin and diclofenac. A microdeletion proximal to the mfsD10 gene is associated with mild Wolf-Hirschhorn syndrome (Hannes et al. 2012).
Example: MfsD10 of Mus musculus [Animals]
Substrates: tetracycline
Protein: Slc75a1 (Q9D2V8) - Solute carrier family 75 member 1 - Mus musculus (Mouse) - 14 TMS - Membrane / Multi-pass membrane protein
PMIDs: 16141072, 15489334
Pfam: PF07690

2.A.1.2.74  Multidrug resistance protein MdtL
Example: MdtL of Shewanella sp. [Proteobacteria]
Substrates: tetracycline, drug
Protein: mdtL (A0L190) - Multidrug resistance protein MdtL - Shewanella sp. (strain ANA-3) - 12 TMS - Cell inner membrane / Multi-pass membrane protein
Pfam: PF07690

2.A.1.2.75  Tetracycline resistance protein, class E (TetA(E))
Example: TetA of Escherichia coli [Bacteria]
Substrates: tetracycline, tetracycline
Protein: tetA (Q07282) - Tetracycline resistance protein, class E - Escherichia coli - 12 TMS - Cell inner membrane / Multi-pass membrane protein
PMIDs: 8331085
Pfam: PF07690

2.A.1.2.76  Major facilitator copper transporter 1, Mfc1. Takes up copper in meiotic sporulating cells; present in the forespore membrane. Induced under copper limitation. Required for normal forespore development and spore copper-dependent amine oxidase activity (Beaudoin et al. 2011).
Example: Mfc1 of Schizosaccharomyces pombe [Yeast]
Substrates: copper(2+), copper(1+)
Protein: mfc1 (Q9HDX4) - Uncharacterized transporter mfc1 - Schizosaccharomyces pombe (strain 972 / ATCC 24843) (Fission yeast) - 12 TMS - Membrane / Multi-pass membrane protein

2.A.1.2.77  CefT confers phenylacetate resistance (Fernández-Aguado et al. 2012). It has been reported to be a hydrophilic beta-lactam transporter that is involved in the secretion of hydrophilic beta-lactams containing an α-aminoadipic acid side chain (isopenicillin N, penicillin N and deacetylcephalosporin C) (Cesareo et al. 2007; Ullán et al. 2002).
Example: CefT of Acremonium chrysogenum [Fungi]
Substrates: phenylacetate, beta-lactam
Protein: Q8NKG7 - Multidrug resistant protein - Acremonium chrysogenum - 12 TMS

2.A.1.2.78  The PaaT (PenT) exporter. PaaT is involved in penicillin production, possibly through the translocation of side-chain precursors (phenylacetate and phenoxyacetate) from the cytosol to the peroxisomal lumen across the peroxisomal membrane of P. chrysogenum. It has a Pex19 (peroxisome biogenesis factor 19) binding sequence (residues 258 - 269) accounting for its peroxysomal location (Fernández-Aguado et al. 2012; Yang et al. 2012).
Example: PaaT of Penicillum chysogenum (notatum) [Fungi]
Protein: paaT (B6HIC2) - MFS-rype transporter paaT - Penicillium rubens (strain ATCC 28089 / DSM 1075 / NRRL 1951 / Wisconsin 54-1255) (Penicillium chrysogenum) - 12 TMS

2.A.1.2.79  The host-nonselective polyketide perylenequinone toxin, cercosporin, exporter, Ctb4 (Choquer et al. 2007).
Example: Ctb4 of Cercospora nicotianae [Fungi]
Substrates: Cercosporin
Protein: CTB4 (A0ST42) - Cercosporin MFS transporter CTB4 - Cercospora nicotianae (Barn spot disease fungus) - 12 TMS

2.A.1.2.80  Putative permease of 458 aas
Example: Putative permease of Galdieria sulphuraria [Rhodophyta]
Protein: Gasu_44180 (M2VXR7) - MFS transporter, tetracycline:hydrogen antiporter - Galdieria sulphuraria (Red alga) - 11 TMS

2.A.1.2.81  Uncharacterized MFS permease; encoded by a gene adjacent to one encoding a peroxiredoxin (an electron donor and antioxidant; Hanschmann et al. 2013).
Example: UP of Deinococcus peraridilitoris [Deinococcus/Thermus]
Protein: L0A2L0 - Major Facilitator Superfamily transporter - Deinococcus peraridilitoris (strain DSM 19664 / LMG 22246 / CIP 109416 / KR-200) - 12 TMS

2.A.1.2.82  Uncharacterized MFS permease of 402 aas and 12 TMSs
Example: UP of Leptospira interrogans [Spirochaetes]
Protein: Q8EXM1 - Multidrug-efflux transporter - Leptospira interrogans serogroup Icterohaemorrhagiae serovar Lai (strain 56601) - 12 TMS

2.A.1.2.83  MmrA MFS protein. Homologous to drug exporter. RppA and MmrA are involved in amino acid uptake and efflux of antimicrobial agents including streptomycin, ethidium bromide and norfloxacin (Kimura et al. 2004).
Example: MXAN_5906 of Myxococcus xanthus. [Proteobacteria]
Substrates: ethidium bromide, alpha-amino acid, norfloxacin, streptomycin
Protein: MXAN_RS28635 (Q1CZY0) - Major facilitator family protein MmrA - Myxococcus xanthus (strain DK 1622) - 12 TMS

2.A.1.2.84  Probable siderophore-specific exporter of 407 aas and 12 TMSs, MxcK.
Example: MxcK of Stigmatella aurantiaca [Proteobacteria]
Substrates: siderophore
Protein: Q9F632 - MxcK - Stigmatella aurantiaca - 12 TMS

2.A.1.2.85  Peroxysomal phenylacetate/phenoxyacetate transporter, PaaT (CefT) of 564 aas (Fernández-Aguado et al. 2013).
Example: PaaT of Penicillium chrysogenum (Penicillium notatum) [Fungi]
Substrates: phenylacetate, phenoxyacetic acid
Protein: B6H9Q3 - Pc16g11960 protein - Penicillium chrysogenum (strain ATCC 28089 / DSM 1075 / Wisconsin 54-1255) - 12 TMS

2.A.1.2.86  Peroxisomal isopenicillin N importer, PenM (Evers et al. 2004; Fernández-Aguado et al. 2014).
Example: PenM of Penicillium chrysogenum (Penicillium notatum) [Fungi]
Substrates: isopenicillin N
Protein: penM (B6HN82) - MFS-type transporter penM - Penicillium rubens (strain ATCC 28089 / DSM 1075 / NRRL 1951 / Wisconsin 54-1255) (Penicillium chrysogenum) - 12 TMS

2.A.1.2.87  Purine efflux porter of 392 aas, CepA. Exports purine analogues, 6-mercaptopurine and 6-mercaptoguanine, but not to 2-aminopurine and purine nucleoside analogues. May show increased resistance to the antibiotics nalidixic acid and ampicillin (Sim et al. 2014).
Example: CepA of Corynebacterium glutamicum [Actinobacteria]
Substrates: ampicillin, nalidixic acid, purines, tioguanine, mercaptopurine
Protein: CGL_RS14975 (Q8NLD6) - Arabinose efflux permease - Corynebacterium glutamicum (strain ATCC 13032 / DSM 20300 / JCM 1318 / LMG 3730 / NCIMB 10025) - 12 TMS

2.A.1.2.88  MFS porter of 442 aas
Example: MFS porter of Pyrococcus furiosus [Euryarchaea]
Protein: Q8TZJ0 - Sucrose transport protein - Pyrococcus furiosus (strain ATCC 43587 / DSM 3638 / JCM 8422 / Vc1) - 12 TMS

2.A.1.2.89  MFS porter of 454 aas
Example: MFS porter of Streptomyces coelicolor [Actinobacteria]
Protein: Q9KYI2 - Putative membrane transport protein - Streptomyces coelicolor (strain ATCC BAA-471 / A3(2) / M145) - 12 TMS

2.A.1.2.90  UMF4F of 405 aas and 12 TMSs
Example: UMF4F of Aectobacterium woodii [Firmicutes]
Protein: H6LDK2 - Major facilitator superfamily MFS_1 transporter - Acetobacterium woodii (strain ATCC 29683 / DSM 1030 / JCM 2381 / KCTC 1655) - 12 TMS

2.A.1.2.91  MFS permease of 554 aas and 12 TMSs
Example: Putative MFS carrier of Metarhizium robertsii (Metarhizium anisopliae) [Fungi]
Protein: MAA_01522 (E9ELL4) - Major facilitator superfamily domain protein - Metarhizium robertsii (strain ARSEF 23 / ATCC MYA-3075) - 12 TMS

2.A.1.2.92  The CefM protein of 482 aas and 12 TMSs. Probably involved in the translocation of penicillin N from the lumen of peroxisomes (or peroxisome-like microbodies) to the cytosol, where it is converted into cephalosporin C (Teijeira et al. 2009). A null mutant accumulates penicillin N, is unable to synthesize deacetoxy- and deacetyl-cephalosporin C as well as cephalosporin C, and shows impaired differentiation into arthrospores (Teijeira et al. 2009).
Example: CefM of Acremonium chrysogenum (Cephalosporium acremonium)
Substrates: penicillin N, penicillin N
Protein: B7FAY6 - CefM protein - Acremonium chrysogenum - 12 TMS

2.A.1.2.93  Uncharacterized MFS permease of 433 aas and 12 TMSs
Example: UP of Lactobacillus buchneri
Protein: J9W1F3 - Major facilitator transporter - Lactobacillus buchneri CD034 - 12 TMS

2.A.1.2.94  Uncharacterized MFS permease of 445 aas and 12 TMSs
Example: UP of Microbacterium maritypicum
Protein: T5KMB8 - Uncharacterized protein - Microbacterium maritypicum MF109 - 12 TMS

2.A.1.2.95  Blt of 422 aas and 12 TMSs. Exports antibiotics such as fluoroquinolones and chloramphenicol (Vardy et al. 2005)
Example: Blt of Mycobacterium smegmatis
Substrates: chloramphenicol, fluoroquinolone antibiotic
Protein: L8FFP2 - High-affinity glucose transporter - Mycobacterium smegmatis MKD8 - 12 TMS